Relations of Homo sapiens HIPK2 in HumanCyc, through Pathway Commons
The pairs below are inferred automatically from reactions and complexes. Any citations are for those, not for the pair itself.

HIPK2 catalyses a step that follows the step catalysed by OGA [PMID 11788610].